tazarotene
Mus musculus, Comparative Toxicogenomics Database, MeSH C086827

Effects on cell and tissue processes:
- tazarotene results in increased cell differentiation, in Epidermis (PMID 10940819)
